Candidate Homo sapiens genes, from OCR of the figure and alias matching: NEUROD1, NEUROG1, ATOH1, HES1, CDKN2D, CDKN1A, CDKN1B

Caption: Signaling pathways for inner ear proliferation and differentiation. This schematic diagram represents an overview of the known and presumed interactive pathways for proliferation and differentiation of the neurosensory cells in the inner ear. Signaling of the membrane-bound (brown) Notch receptors by binding to their ligands, Delta and Jagged, can be influenced by the extracellular (purple) Fringe and ADAM enzymes. Fringe inhibits (blocked line) the Notch binding of Jagged, while Adam cleaves the Notch receptor to potentate its activation (lined arrow). The cleavage of intercellular domain fragment of Notch is done by the cytoplasmic (dark blue) γ-secretase complex which then activates the nuclear protein (red) RBPSUH. Inactivated RBPSUH blocks transcription of the Hes genes whereas activation enhances transcription. Homodimers of HES proteins can bind to N-boxes to initiate differentiation (green) of glial precursors. N-box binding of HES homodimers is regulated further by a FOXG, RUNX and TLE promoter complex. Heterodimers between HES and E proteins bind and competitively block usage of E-box-binding sites. Activation of E-box promoter sequences is through the combined E-protein and the activator bHLH heterodimers and this permits neuronal differentiation. To do this, the activator bHLH proteins compete with HES proteins for the E-protein-binding partners. E proteins can also be inactivated from DNA binding through interaction with the inhibitor of DNA-binding (ID) proteins, which also suppress the cell cycle (blue) retinoblastoma isoforms. The pRB isoforms alone or in combination E2F proteins cause cell differentiation. Cell proliferation (green) is mediated through the proteins of cyclin CDK pathway that phosphorylate Rb to allow E2F proteins to initiate the S-phase entry. The cyclin CDK proteins can also inhibit differentiation via pRB phosphorylation, whereas cyclin-dependent kinase inhibitors (Cdkn) prevent proliferation. Expression of the CDKNs is blocked by the FOXG, RUNX and TLE complex, allowing differentiation of glia cells through enhanced action of HES homodimers on the N-Box. Modified after Refs ,,,.
Paper: The molecular basis of neurosensory cell formation in ear development: a blueprint for hair cell and sensory neuron regeneration?. Bernd Fritzsch, et al. Bioessays. ;28(12):1181-1193. PMC3901523, Figure 3
Pathway figure: Signaling pathways for inner ear proliferation and differentiation
